A: the top-associated network as defined by Ingenuity Pathway Analysis (IPA) for NAc mRNAs upregulated in HVRs vs
Phenotypic and molecular differences between rats selectively bred to voluntarily run high vs. low nightly distances. Michael D. Roberts, et al. Am J Physiol Regul Integr Comp Physiol. 2013 Jun 1;304(11):R1024-R1035. PMC3680752, F10

A: the top-associated network as defined by Ingenuity Pathway Analysis (IPA) for NAc mRNAs upregulated in HVRs vs. LVRs included “cell morphology, cell death and survival, dermatological diseases and conditions” (11/35 pathway molecules: ↑ARHGAP18, ↑C11orf16, ↑C18orf54, ↑CFL1, ↑ECDHC2, ↑HLA-A, ↑HLA-E, ↑LYN, ↑MLH1, ↑PAFAH1B3, ↑RBM3). B: the top-associated network as defined by IPA for NAc mRNAs downregulated in HVRs vs. LVRs included “nervous system development and function, cell signaling, and molecular transport” (5/35 pathway molecules: ↓CAMKV, ↓OPRD1, ↓REXO4, ↓SLC24A4, ↓TBCD, ↓PRRT1).

Possible Homo sapiens genes, matched automatically to the figure's text: TCEA2, ARL2, ESR1, PARP12, ARHGAP18
